N-acyl-phosphatidylethanolamine-hydrolysing phospholipase D
KEGG ortholog K13985
Symbol: NAPEPLD
EC: 3.1.4.54

## Pathways
Retrograde endocannabinoid signaling (map04723)

## Functional classification
Enzymes > 3. Hydrolases > 3.1  Acting on ester bonds > 3.1.4  Phosphoric-diester hydrolases > 3.1.4.54  N-acetylphosphatidylethanolamine-hydrolysing phospholipase D

## Genes in model organisms
Homo sapiens (human): NAPEPLD
Mus musculus (house mouse): Napepld
Caenorhabditis elegans (nematode): nape-2, nape-1
Saccharomyces cerevisiae (budding yeast): FMP30
Rattus norvegicus (rat): Napepld
Danio rerio (zebrafish): napepld

## References
Wang J et al. Functional analysis of the purified anandamide-generating phospholipase D as a member of the metallo-beta-lactamase family. J Biol Chem 281:12325-35 (2006) PMID:16527816
Wang J and Ueda N. Biology of endocannabinoid synthesis system. Prostaglandins Other Lipid Mediat 89:112-9 (2009) PMID:19126434
